MNXR193371: reaction in the MetaNetX namespace

Reaction: a carboxy-adenylated [sulfur-carrier protein with a C-terminal Gly-Gly] + diphosphate = a sulfur-carrier protein with a C-terminal Gly-Gly + ATP
Not balanced or not checked.
Compounds:
- a carboxy-adenylated [sulfur-carrier protein with a C-terminal Gly-Gly] (MNXM1133962; metacycM:Adenylated-Sulfur-Carriers-Gly-Gly), C14H18N7O9P*, charge -1, SMILES [*]NCC(=O)NCC(=O)OP(=O)([O-])OC[C@H]1O[C@@H](N2C=NC3=C(N)N=CN=C32)[C@H](O)[C@@H]1O
- diphosphate (MNXM11; chebi:33019), HO7P2, charge -3, SMILES [H]OP(=O)([O-])OP(=O)([O-])[O-]
- a sulfur-carrier protein with a C-terminal Gly-Gly (MNXM1134814; metacycM:Sulfur-Carriers-Gly-Gly), C4H6N2O3*, charge -1, SMILES [*]NCC(=O)NCC(=O)[O-]
- ATP (MNXM3; chebi:30616), C10H12N5O13P3, charge -4, SMILES NC1=NC=NC2=C1N=CN2[C@@H]1O[C@H](COP(=O)([O-])OP(=O)([O-])OP(=O)([O-])[O-])[C@@H](O)[C@H]1O
EC numbers: 2.7.7

The same reaction in each source database:
- MetaCyc RXN-21735: a sulfur-carrier protein with a C-terminal Gly-Gly + ATP + H+ => a carboxy-adenylated [sulfur-carrier protein with a C-terminal Gly-Gly] + diphosphate
